Pathway figure: The dual mechanisms through which CGA suppresses allergic asthma initiation and recurrence
Paper: Chlorogenic Acid Alleviates Experimental Asthma by Reprogramming DHA Metabolism to Inhibit Ferroptosis. Ping Zhou, et al. Int J Mol Sci. 2026 Jun;27(11). PMC13256434, F6
Text mining of the figure suggests these Homo sapiens genes: CGA, SLC7A11, ALOX12, STEAP3, GPX4, TNF, KEAP1
Text mining of the figure suggests these Mus musculus genes: Cga, oh, Slc7a11, Alox12, Steap3, Gpx4, Tnf, Il1, Keap1, 106821731

Caption: Schematic illustration of the dual mechanisms through which CGA suppresses allergic asthma initiation and recurrence. Pathway 1 (Anti-inflammatory): CGA may regulate ALOX12-related lipid metabolism, remodeling DHA metabolism and reducing DHA-derived lipid mediators (11-HDOHE, 14-HDOHE, 16-HDOHE). This suppresses inflammatory cell infiltration and pro-inflammatory cytokines (TNF-α, IL-1β, IL-6, IL-4), thereby alleviating lung tissue damage. Pathway 2 (Anti-ferroptosis/Antioxidant): CGA directly inhibits Keap1-mediated Nrf2 ubiquitination and promotes Nrf2 stabilization. Nuclear Nrf2 binds ARE to upregulate SLC7A11 (enhancing glutathione synthesis) and GPX4 (inhibiting lipid peroxidation) while concurrently suppressing ROS/iron-mediated ferroptosis
